Regulon: Cobalamin regulon
Organism: Clostridium perfringens ATCC 13124
Source: RegPrecise 3
Regulator type: RNA regulatory element
Size: 24 genes in 4 operons
Method: comparative genomics reconstruction; positions are relative to the first gene's start codon
Biological process: Cobalamin biosynthesis
Effector: Adenosylcobalamin
Regulator family: RF00174
Regulog: Cobalamin - Clostridiaceae

Regulated operons:
Operon cblT-cblS
  Element: AAATAAAATAAGAGC... at -544 (score 89.4)
  cblT (CPF_1515): Substrate-specific component CblT of predicted B12-regulated ECF transporter for dimethylbenzimidazole
  cblS (CPF_1514): Predicted alpha-ribazole-5-phosphate synthase CblS for cobalamin biosynthesis
Operon btuF-btuC-btuD-Fnod_1372-cbiP
  Element: TTGATTAACTAATAA... at -488 (score 84.2)
  btuF (CPF_1296): Vitamin B12 ABC transporter, B12-binding component BtuF
  btuC (CPF_1297): Vitamin B12 ABC transporter, permease component BtuC
  btuD (CPF_1298): Vitamin B12 ABC transporter, ATPase component BtuD
  Fnod_1372 (CPF_1299): conserved hypothetical protein [Pyrococcus horikoshii]; COG2102: Predicted ATPases of PP-loop superfamily; IPR002761: Domain of unknown function DUF71
  cbiP (CPF_1300): Cobyric acid synthase
Operon cbiM-cbiN-cbiQ-cbiO
  Element: TTAAATATTTAGAAA... at -486 (score 93.5)
  cbiM (CPF_0185): Substrate-specific component CbiM of cobalt ECF transporter
  cbiN (CPF_0186): Additional substrate-specific component CbiN of cobalt ECF transporter
  cbiQ (CPF_0187): Transmembrane component CbiQ of energizing module of cobalt ECF transporter
  cbiO (CPF_0188): ATPase component CbiO of energizing module of cobalt ECF transporter
Operon cbiK-cbiC-cbiD-cbiE-cbiT-cbiL-cbiF-cbiG-cbiH-cbiJ-btuF-btuC-btuD
  Element: ATAATATTTTATATT... at -302 (score 115.4)
  cbiK (CPF_1436): Sirohydrochlorin cobaltochelatase CbiK (EC 4.99.1.3)
  cbiC (CPF_1435): Cobalt-precorrin-8x methylmutase (EC 5.4.1.2)
  cbiD (CPF_1434): Cobalt-precorrin-6 synthase, anaerobic
  cbiE (CPF_1433): Cobalt-precorrin-6y C5-methyltransferase (EC 2.1.1.-)
  cbiT (CPF_1432): Cobalt-precorrin-6y C15-methyltransferase [decarboxylating] (EC 2.1.1.-)
  cbiL (CPF_1431): Cobalt-precorrin-2 C20-methyltransferase (EC 2.1.1.130)
  cbiF (CPF_1430): Cobalt-precorrin-4 C11-methyltransferase (EC 2.1.1.133)
  cbiG (CPF_1429): Cobalamin biosynthesis protein CbiG
  cbiH (CPF_1428): Cobalt-precorrin-3b C17-methyltransferase
  cbiJ (CPF_1427): Cobalt-precorrin-6x reductase (EC 1.3.1.54)
  btuF (CPF_1426): Vitamin B12 ABC transporter, B12-binding component BtuF
  btuC (CPF_1425): Vitamin B12 ABC transporter, permease component BtuC
  btuD (CPF_1424): Vitamin B12 ABC transporter, ATPase component BtuD
